EC 1.17.99.9: heme a synthase (BRENDA)
KEGG pathways: Biosynthesis of secondary metabolites; Porphyrin metabolism
MetaCyc pathways: heme a biosynthesis

Protein in Bacillus subtilis: studied in [Hegg 2009, BRENDA reference 758776, Morrison 2005, Svensson 1994]; ctaA (P12946) [Brown 2002, Brown 2004, BRENDA reference 758836]
Natural substrates and products in Bacillus subtilis: ferroheme o + H2O + 2 acceptor; comment, then products: overall reaction. The enzyme is involved in biosynthesis of heme A, an obligatory cofactor in eukaryotic cytochrome c oxidase. The enzyme catalyses the conversion of heme o to heme a by two successive hydroxylations of the methyl group at C-8, using water as the oxygen source. The first hydroxylation forms heme i, the second hydroxylation results in an unstable dihydroxymethyl group, which spontaneously dehydrates, resulting in the formyl group of heme a ferroheme a + 2 reduced acceptor [Brown 2002]; ferroheme o + H2O + 2 acceptor -> ferroheme a + 2 reduced acceptor (overall reaction. The enzyme is involved in biosynthesis of heme A, an obligatory cofactor in eukaryotic cytochrome c oxidase. The enzyme catalyses the conversion of heme o to heme a by two successive hydroxylations of the methyl group at C-8, using water as the oxygen source. The first hydroxylation forms heme i, the second hydroxylation results in an unstable dihydroxymethyl group, which spontaneously dehydrates, resulting in the formyl group of heme a) [Brown 2004, BRENDA reference 758836]
Substrates and products in Bacillus subtilis: ferroheme i + H2O + acceptor the enzyme catalyses the conversion of heme o to heme a by two successive hydroxylations of the methyl group at C-8, using water as the oxygen source. The first hydroxylation forms heme i, the second hydroxylation results in an unstable dihydroxymethyl group, which spontaneously dehydrates, resulting in the formyl group; products: hydroxyferroheme i + reduced acceptor [Brown 2002]; ferroheme o + H2O + 2 acceptor overall reaction. The enzyme is involved in biosynthesis of heme A, an obligatory cofactor in eukaryotic cytochrome c oxidase. The enzyme catalyses the conversion of heme o to heme a by two successive hydroxylations of the methyl group at C-8, using water as the oxygen source. The first hydroxylation forms heme i, the second hydroxylation results in an unstable dihydroxymethyl group, which spontaneously dehydrates, resulting in the formyl group of heme a; products: ferroheme a + 2 reduced acceptor [Brown 2002]; ferroheme o + H2O + 2 acceptor overall reaction. The enzyme catalyses the conversion of heme o to heme a by two successive hydroxylations of the methyl group at C-8, using water as the oxygen source. The first hydroxylation forms heme i, the second hydroxylation results in an unstable dihydroxymethyl group, which spontaneously dehydrates, resulting in the formyl group of heme a; products: ferroheme a + 2 reduced acceptor [Brown 2002]; ferroheme o + H2O + acceptor the enzyme catalyses the conversion of heme o to heme a by two successive hydroxylations of the methyl group at C-8, using water as the oxygen source. The first hydroxylation forms heme i, the second hydroxylation results in an unstable dihydroxymethyl group, which spontaneously dehydrates, resulting in the formyl group; products: ferroheme i + reduced acceptor [Brown 2002]; ferroheme i + H2O + acceptor -> hydroxyferroheme i + reduced acceptor (the enzyme catalyses the conversion of heme o to heme a by two successive hydroxylations of the methyl group at C-8, using water as the oxygen source. The first hydroxylation forms heme i, the second hydroxylation results in an unstable dihydroxymethyl group, which spontaneously dehydrates, resulting in the formyl group) [Brown 2004, BRENDA reference 758836]; ferroheme o + H2O + 2 acceptor -> ferroheme a + 2 reduced acceptor (overall reaction. The enzyme catalyses the conversion of heme o to heme a by two successive hydroxylations of the methyl group at C-8, using water as the oxygen source. The first hydroxylation forms heme i, the second hydroxylation results in an unstable dihydroxymethyl group, which spontaneously dehydrates, resulting in the formyl group of heme a) [Brown 2004, BRENDA reference 758836]
Substrates and products in Bacillus subtilis: ferroheme o + H2O + acceptor -> ferroheme i + reduced acceptor (the enzyme catalyses the conversion of heme o to heme a by two successive hydroxylations of the methyl group at C-8, using water as the oxygen source. The first hydroxylation forms heme i, the second hydroxylation results in an unstable dihydroxymethyl group, which spontaneously dehydrates, resulting in the formyl group) [Brown 2004, BRENDA reference 758836]
Cofactors in Bacillus subtilis: heme (heme-containing enzyme) [Hegg 2009]; heme a (between 0.2 and 1.95 mol heme B per mol CtaA polypeptide and up to 0.2 mol heme A per mol enzyme (CtaA)) [BRENDA reference 758836]; heme b (between 0.2 and 1.95 mol heme B per mol CtaA polypeptide and up to 0.2 mol heme A per mol enzyme (CtaA)) [BRENDA reference 758836]; heme (contains 0.2 mol of heme B per mol of polypeptide, and a small amounts of heme A) [Svensson 1994]
Metals and ions in Bacillus subtilis: intracellular copper levels do not affect the activity of the enzyme [Morrison 2005]
Function in Bacillus subtilis: metabolism the enzyme is involved in biosynthesis of heme A, an obligatory cofactor in eukaryotic cytochrome c oxidase. The enzyme catalyses the conversion of heme o to heme a by two successive hydroxylations of the methyl group at C-8, using water as the oxygen source. The first hydroxylation forms heme i, the second hydroxylation results in an unstable dihydroxymethyl group, which spontaneously dehydrates, resulting in the formyl group of heme a [Brown 2002]; metabolism (the enzyme is involved in biosynthesis of heme A, an obligatory cofactor in eukaryotic cytochrome c oxidase. The enzyme catalyses the conversion of heme o to heme a by two successive hydroxylations of the methyl group at C-8, using water as the oxygen source. The first hydroxylation forms heme i, the second hydroxylation results in an unstable dihydroxymethyl group, which spontaneously dehydrates, resulting in the formyl group of heme a) [Brown 2004]; metabolism (the enzyme is involved in biosynthesis of heme A) [Morrison 2005]; metabolism (the enzyme is involved in heme A biosynthesis) [Svensson 1994]
Localisation in Bacillus subtilis: cytoplasm [BRENDA reference 758836]; membrane [Svensson 1994]
Variants in Bacillus subtilis: C191A/C197A (low activity) [BRENDA reference 758836]; C35A (low activity) [BRENDA reference 758836]; C35A/C42A (no detectable activity) [BRENDA reference 758836]; H123L (no detectable activity) [BRENDA reference 758836]; H123M (no detectable activity) [BRENDA reference 758836]; H216L (no detectable activity) [BRENDA reference 758836]; H216M (low activity) [BRENDA reference 758836]; H278L (low activity) [BRENDA reference 758836]; H278M (low activity) [BRENDA reference 758836]; H60L (no detectable activity) [BRENDA reference 758836]; H60M (low activity) [BRENDA reference 758836]
Subunits in Bacillus subtilis: homodimer [BRENDA reference 758836]
Stability in Bacillus subtilis: intracellular copper levels do not affect the stability of the enzyme [Morrison 2005]
Oxidation stability in Bacillus subtilis: stability is not altered by the presence or absence of 02 [Hegg 2009]
Cloning in Bacillus subtilis: heterologously expressed in Escherichia coli [Hegg 2009]; overexpression in Escherichia coli BL21 [Brown 2002]; expression in Escherichia coli BL21 cells. Heme O synthase and heme A synthase heterologously expressed in Escherichia coli form a complex in vivo [BRENDA reference 758776]; overexpression in Escherichia coli [Brown 2004]; expression in Escherichia coli [Morrison 2005]
Names used in Bacillus subtilis: HAS [Hegg 2009, BRENDA reference 758776, Morrison 2005]; ctaA [Brown 2002, BRENDA reference 758776, Brown 2004, BRENDA reference 758836, Svensson 1994]; COX15 [Morrison 2005]

Protein in Trypanosoma cruzi: V5BC58 [Merli 2017]; Tc00.1047053511211.70 (Q4DTN9) [Buchensky 2010]
Function in Trypanosoma cruzi: malfunction (overexpression of a non-functional mutant causes a reduction in heme A content. This hindrance in the heme A synthesis provokes a reduction on CcO activity and, in consequence, an impairment on Trypanosoma cruzi survival, proliferation and infectivity) [Merli 2017]
Localisation in Trypanosoma cruzi: mitochondrion [Merli 2017]
Source tissue in Trypanosoma cruzi: amastigote (the replicative life stages (epimastigotes and amastigotes) show higher TcCox15 levels than the infective and non-replicative stage (trypomastigotes). Two times higher level in epimastigotes than in amastigotes and five times higher level than in trypomastigotes) [Merli 2017]; epimastigote (the replicative life stages (epimastigotes and amastigotes) show higher TcCox15 levels than the infective and non-replicative stage (trypomastigotes). Two times higher level in epimastigotes than in amastigotes and five times higher level than in trypomastigotes) [Merli 2017]; trypomastigote (the replicative life stages (epimastigotes and amastigotes) show higher TcCox15 levels than the infective and non-replicative stage (trypomastigotes). Two times higher level in epimastigotes than in amastigotes and five times higher level than in trypomastigotes) [Merli 2017]; amastigote the amount of mRNA is significantly lower compared with the other life stages [Buchensky 2010]; epimastigote [Buchensky 2010]; trypomastigote [Buchensky 2010]
Variants in Trypanosoma cruzi: H129A (overexpression of the non-functional TcCox15 mutants causes a negative effect over heme A synthesis, affecting the function of the CcO complex and proliferation of epimastigotes) [Merli 2017]; H206A (overexpression of the non-functional TcCox15 mutants causes a negative effect over heme A synthesis, affecting the function of the CcO complex and proliferation of epimastigotes) [Merli 2017]; H307A (overexpression of the non-functional TcCox15 mutants causes a negative effect over heme A synthesis, affecting the function of the CcO complex and proliferation of epimastigotes) [Merli 2017]
Cloning in Trypanosoma cruzi: expression of TcCOX15.HIS-GFP in yeast [Merli 2017]; expression in Saccharomyces cerevisiae [Buchensky 2010]
Names used in Trypanosoma cruzi: HAS [Merli 2017]; TcCox15 [Merli 2017, Buchensky 2010]

Protein in Saccharomyces cerevisiae: studied in [Morrison 2005, BRENDA reference 758836, Barros 2002, Wang 2009]; COX15 (P40086) [Barros 2001]
Cofactors in Saccharomyces cerevisiae: Ferredoxin (requirement of ferredoxin and indirectly of ferredoxin reductase in hydroxylation of heme O) [Barros 2002]
Metals and ions in Saccharomyces cerevisiae: intracellular copper levels do not affect the activity of the enzyme [Morrison 2005]
Function in Saccharomyces cerevisiae: metabolism (the enzyme is involved in biosynthesis of heme A) [Morrison 2005]; malfunction (cox15 mutants are blocked in heme A but not heme O biosynthesis) [Barros 2001]; metabolism (the enzyme is required for heme A biosynthesis) [Wang 2009]
Expression in Saccharomyces cerevisiae: up-regulated (transcription of COX15 is positively regulated by by Hap1, a transcription factor whose activity is positively controlled by intracellular heme concentration. While COX15 mRNA levels increase with increasing intracellular heme levels in the presence of Hap1, the mRNA levels of COX15 are depressed and independent of intracellular heme levels in the absence of Hap1) [Wang 2009]
Localisation in Saccharomyces cerevisiae: mitochondrion [Morrison 2005]; cytoplasm [BRENDA reference 758836]; inner mitochondrial membrane [Wang 2009]
Stability in Saccharomyces cerevisiae: intracellular copper levels do not affect the stability of the enzyme [Morrison 2005]
Oxidation stability in Saccharomyces cerevisiae: the stability of Cox15 is not decreased in the absence of cytochrome c oxidase [Wang 2009]
Cloning in Saccharomyces cerevisiae: expression in Escherichia coli [Morrison 2005]
Names used in Saccharomyces cerevisiae: COX15 [Morrison 2005, BRENDA reference 758836, Barros 2001, Wang 2009]; HAS [Morrison 2005]

Protein in Aeropyrum pernix: studied in [BRENDA reference 758836]; APE_1694.1 (Q9YBA3) [Lewin 2006]
Substrates and products in Aeropyrum pernix: ferroheme o + H2O + 2 acceptor -> ferroheme a + 2 reduced acceptor (overall reaction) [Lewin 2006]
Cofactors in Aeropyrum pernix: heme [BRENDA reference 758836]
Localisation in Aeropyrum pernix: membrane (membrane-bound enzyme) [Lewin 2006]
Subunits in Aeropyrum pernix: homodimer [BRENDA reference 758836]; homooligomer (x * 17000, SDS-PAGE) [Lewin 2006]
Molecular weight in Aeropyrum pernix: 17000 Da (SDS-PAGE) [Lewin 2006]
Cloning in Aeropyrum pernix: expression in Escherichia coli [Lewin 2006]
Names used in Aeropyrum pernix: ctaA [BRENDA reference 758836]; ape1694 [Lewin 2006]; cCtaA [Lewin 2006]

Protein in Cereibacter sphaeroides: studied in [Hegg 2009]; ctaA (Q3IXW9) [BRENDA reference 758776, Morrison 2005]
Cofactors in Cereibacter sphaeroides: heme (heme-containing enzyme) [Hegg 2009]
Metals and ions in Cereibacter sphaeroides: intracellular copper levels do not affect the activity of the enzyme [Morrison 2005]
Function in Cereibacter sphaeroides: metabolism (the enzyme is involved in biosynthesis of heme A) [Morrison 2005]
Stability in Cereibacter sphaeroides: intracellular copper levels do not affect the stability of the enzyme [Morrison 2005]
Cloning in Cereibacter sphaeroides: heterologously expressed in Escherichia coli [Hegg 2009]; expression in Escherichia coli BL21 cells. Heme O synthase and heme A synthase heterologously expressed in Escherichia coli form a complex in vivo [BRENDA reference 758776]; expression in Escherichia coli [Morrison 2005]
Names used in Cereibacter sphaeroides: HAS [Hegg 2009, BRENDA reference 758776, Morrison 2005]; COX15 [BRENDA reference 758776, Morrison 2005]

Protein in Bacillus subtilis 168: ctaA (P12946) [Brown 2002, Brown 2004, BRENDA reference 758836]
Natural substrates and products in Bacillus subtilis 168: ferroheme o + H2O + 2 acceptor; comment, then products: overall reaction. The enzyme is involved in biosynthesis of heme A, an obligatory cofactor in eukaryotic cytochrome c oxidase. The enzyme catalyses the conversion of heme o to heme a by two successive hydroxylations of the methyl group at C-8, using water as the oxygen source. The first hydroxylation forms heme i, the second hydroxylation results in an unstable dihydroxymethyl group, which spontaneously dehydrates, resulting in the formyl group of heme a ferroheme a + 2 reduced acceptor [Brown 2002]; ferroheme o + H2O + 2 acceptor -> ferroheme a + 2 reduced acceptor (overall reaction. The enzyme is involved in biosynthesis of heme A, an obligatory cofactor in eukaryotic cytochrome c oxidase. The enzyme catalyses the conversion of heme o to heme a by two successive hydroxylations of the methyl group at C-8, using water as the oxygen source. The first hydroxylation forms heme i, the second hydroxylation results in an unstable dihydroxymethyl group, which spontaneously dehydrates, resulting in the formyl group of heme a) [Brown 2004, BRENDA reference 758836]
Substrates and products in Bacillus subtilis 168: ferroheme i + H2O + acceptor the enzyme catalyses the conversion of heme o to heme a by two successive hydroxylations of the methyl group at C-8, using water as the oxygen source. The first hydroxylation forms heme i, the second hydroxylation results in an unstable dihydroxymethyl group, which spontaneously dehydrates, resulting in the formyl group; products: hydroxyferroheme i + reduced acceptor [Brown 2002]; ferroheme o + H2O + 2 acceptor overall reaction. The enzyme is involved in biosynthesis of heme A, an obligatory cofactor in eukaryotic cytochrome c oxidase. The enzyme catalyses the conversion of heme o to heme a by two successive hydroxylations of the methyl group at C-8, using water as the oxygen source. The first hydroxylation forms heme i, the second hydroxylation results in an unstable dihydroxymethyl group, which spontaneously dehydrates, resulting in the formyl group of heme a; products: ferroheme a + 2 reduced acceptor [Brown 2002]; ferroheme o + H2O + 2 acceptor overall reaction. The enzyme catalyses the conversion of heme o to heme a by two successive hydroxylations of the methyl group at C-8, using water as the oxygen source. The first hydroxylation forms heme i, the second hydroxylation results in an unstable dihydroxymethyl group, which spontaneously dehydrates, resulting in the formyl group of heme a; products: ferroheme a + 2 reduced acceptor [Brown 2002]; ferroheme o + H2O + acceptor the enzyme catalyses the conversion of heme o to heme a by two successive hydroxylations of the methyl group at C-8, using water as the oxygen source. The first hydroxylation forms heme i, the second hydroxylation results in an unstable dihydroxymethyl group, which spontaneously dehydrates, resulting in the formyl group; products: ferroheme i + reduced acceptor [Brown 2002]; ferroheme i + H2O + acceptor -> hydroxyferroheme i + reduced acceptor (the enzyme catalyses the conversion of heme o to heme a by two successive hydroxylations of the methyl group at C-8, using water as the oxygen source. The first hydroxylation forms heme i, the second hydroxylation results in an unstable dihydroxymethyl group, which spontaneously dehydrates, resulting in the formyl group) [Brown 2004, BRENDA reference 758836]; ferroheme o + H2O + 2 acceptor -> ferroheme a + 2 reduced acceptor (overall reaction. The enzyme catalyses the conversion of heme o to heme a by two successive hydroxylations of the methyl group at C-8, using water as the oxygen source. The first hydroxylation forms heme i, the second hydroxylation results in an unstable dihydroxymethyl group, which spontaneously dehydrates, resulting in the formyl group of heme a) [Brown 2004, BRENDA reference 758836]
Substrates and products in Bacillus subtilis 168: ferroheme o + H2O + acceptor -> ferroheme i + reduced acceptor (the enzyme catalyses the conversion of heme o to heme a by two successive hydroxylations of the methyl group at C-8, using water as the oxygen source. The first hydroxylation forms heme i, the second hydroxylation results in an unstable dihydroxymethyl group, which spontaneously dehydrates, resulting in the formyl group) [Brown 2004, BRENDA reference 758836]

Protein in Halobacterium salinarum: studied in [BRENDA reference 758836]
Subunits in Halobacterium salinarum: homodimer [BRENDA reference 758836]
Names used in Halobacterium salinarum: ctaA [BRENDA reference 758836]

Protein in Schizosaccharomyces pombe: studied in [BRENDA reference 758836]
Names used in Schizosaccharomyces pombe: COX15 [BRENDA reference 758836]; ctaA [BRENDA reference 758836]

Protein in Staphylococcus aureus: ctaA (Q2G2C0) [Clements 1999]
Function in Staphylococcus aureus: physiological function (the enzyme is required for starvation survival, recovery, and cytochrome biosynthesis) [Clements 1999]
Names used in Staphylococcus aureus: ctaA [Clements 1999]

Protein in Aeropyrum pernix ATCC 700893: APE_1694.1 (Q9YBA3) [Lewin 2006]
Substrates and products in Aeropyrum pernix ATCC 700893: ferroheme o + H2O + 2 acceptor -> ferroheme a + 2 reduced acceptor (overall reaction) [Lewin 2006]

Protein in Trypanosoma cruzi Dm28c: V5BC58 [Merli 2017]

Protein in Cereibacter sphaeroides ATCC 17023: ctaA (Q3IXW9) [BRENDA reference 758776, Morrison 2005]

Protein in Staphylococcus aureus NCTC 8325: ctaA (Q2G2C0) [Clements 1999]

Protein in Saccharomyces cerevisiae W303a: studied in [Wang 2009]

References:
[Hegg 2009] Hegg, E. Biosynthesis and regulation of the heme a biosynthetic pathway (2009), ACS Symp. Ser., 1012, 31-46 .
[Merli 2017] Merli, M.L.; Cirulli, B.A.; Menendez-Bravo, S.M.; Cricco, J.A. Heme A synthesis and CcO activity are essential for Trypanosoma cruzi infectivity and replication (2017), Biochem. J., 474, 2315-2332 .
[Brown 2002] Brown, K.; Allan, B.; Do, P.; Hegg, E. Identification of novel hemes generated by heme A synthase Evidence for two successive monooxygenase reactions (2002), Biochemistry, 41, 10906-10913 .
[BRENDA reference 758776] BRENDA reference 758776 
[Brown 2004] Brown, K.; Brown, B.; Hoagland, E.; Mayne, C.; Hegg, E. Heme A synthase does not incorporate molecular oxygen into the formyl group of heme A (2004), Biochemistry, 43, 8616-8624 .
[Morrison 2005] Morrison, M.; Cricco, J.; Hegg, E. The biosynthesis of heme O and heme A is not regulated by copper (2005), Biochemistry, 44, 12554-12563 .
[BRENDA reference 758836] BRENDA reference 758836 
[Barros 2001] Barros, M.H.; Carlson, C.G.; Glerum, D.M.; Tzagoloff, A. Involvement of mitochondrial ferredoxin and Cox15p in hydroxylation of heme O (2001), FEBS Lett., 492, 133-138 .
[Lewin 2006] Lewin, A.; Hederstedt, L. Compact archaeal variant of heme A synthase (2006), FEBS Lett., 580, 5351-5356 .
[Buchensky 2010] Buchensky, C.; Almirón, P.; Mantilla, B.; Silber, A.; Cricco, J. The Trypanosoma cruzi proteins TcCox10 and TcCox15 catalyze the formation of heme A in the yeast Saccharomyces cerevisiae (2010), FEMS Microbiol. Lett., 312, 133-141 .
[Svensson 1994] Svensson, B.; Hederstedt, L. Bacillus subtilis CtaA is a heme-containing membrane protein involved in heme A biosynthesis (1994), J. Bacteriol., 176, 6663-6671 .
[Clements 1999] Clements, M.; Watson, S.; Poole, R.; Foster, S. CtaA of Staphylococcus aureus is required for starvation survival, recovery, and cytochrome biosynthesis (1999), J. Bacteriol., 181, 501-507 .
[Barros 2002] Barros, M.; Nobrega, F.; Tzagoloff, A. Mitochondrial ferredoxin is required for heme a synthesis in Saccharomyces cerevisiae (2002), J. Biol. Chem., 277, 9997-10002 .
[Wang 2009] Wang, Z.; Wang, Y.; Hegg, E.L. Regulation of the heme A biosynthetic pathway differential regulation of heme A synthase and heme O synthase in Saccharomyces cerevisiae (2009), J. Biol. Chem., 284, 839-847 .